Reaction: H(+) + cholest-5-en-3-one + NADPH = NADP(+) + Cholesterol
Mass and charge balanced.

The same reaction in each source database:
- SABIO-RK: NADP+ + Cholesterol = H+ + NADPH + 5-Cholesten-3-one

Names: 11beta-hydroxysteroid dehydrogenase
EC numbers: 1.1.1.146 (11beta-hydroxysteroid dehydrogenase)
Source identifiers: SABIO-RK 13527
MetaNetX MNXR132106
